Organism: Lactobacillus salivarius subsp. salivarius UCC118
Source: RegPrecise 3
Regulator type: Transcription factor
Regulation mode: repressor
Size: 4 genes in 1 operons
Method: comparative genomics reconstruction; positions are relative to the first gene's start codon

Regulated operons:
Operon malT-galM-mapA-pgmB
  Site: TATCGCAAACGGTTGCAAAA at -117 (score 6.3)
  malT (LSL_1282): Predicted maltose/maltodextrin permease
  galM (LSL_1281): Aldose 1-epimerase
  mapA (LSL_1280): Maltose phosphorylase (EC 2.4.1.8) / Trehalose phosphorylase (EC 2.4.1.64)
  pgmB (LSL_1279): Beta-phosphoglucomutase (EC 5.4.2.6)

Regulon: MalR regulon
Biological process: Maltose utilization; Maltodextrin utilization
Effector: Maltose
Regulator family: LacI
Regulator locus tag: LSL_1283
Regulog: MalR - Lactobacillaceae
